LPS lipid A biosynthesis in Rhodopseudomonas palustris (strain ATCC BAA-98 / CGA009)

Class: Bacterial outer membrane biogenesis

Member: Bifunctional protein GlmU, gene glmU (RPA2659), UniProt Q6N6F8, EC 2.7.7.23, 2.3.1.157
  alpha-D-glucosamine 1-phosphate + acetyl-CoA = N-acetyl-alpha-D-glucosamine 1-phosphate + CoA + H(+) [RHEA:13725]
  N-acetyl-alpha-D-glucosamine 1-phosphate + UTP + H(+) = UDP-N-acetyl-alpha-D-glucosamine + diphosphate [RHEA:13509]
  Cofactors: Mg(2+)
  Location: Cytoplasm
  Function: Catalyzes the last two sequential reactions in the de novo biosynthetic pathway for UDP-N-acetylglucosamine (UDP-GlcNAc). The C-terminal domain catalyzes the transfer of acetyl group from acetyl coenzyme A to glucosamine-1-phosphate (GlcN-1-P) to produce N-acetylglucosamine-1-phosphate (GlcNAc-1-P), which is converted into UDP-GlcNAc by the transfer of uridine 5-monophosphate (from uridine 5-triphosphate), a reaction catalyzed by the N-terminal domain.
  Evidence for the pathway: by sequence model
Member: Lipid-A-disaccharide synthase, gene lpxB (RPA2909), UniProt Q6N5R2, EC 2.4.1.182
  a lipid X + a UDP-2-N,3-O-bis[(3R)-3-hydroxyacyl]-alpha-D-glucosamine = a lipid A disaccharide + UDP + H(+) [RHEA:67828]
  Function: Condensation of UDP-2,3-diacylglucosamine and 2,3-diacylglucosamine-1-phosphate to form lipid A disaccharide, a precursor of lipid A, a phosphorylated glycolipid that anchors the lipopolysaccharide to the outer membrane of the cell.
  Evidence for the pathway: by sequence model
Member: UDP-3-O-acylglucosamine N-acyltransferase, gene lpxD (RPA2913), UniProt Q6N5Q9, EC 2.3.1.191
  a UDP-3-O-[(3R)-3-hydroxyacyl]-alpha-D-glucosamine + a (3R)-hydroxyacyl-[ACP] = a UDP-2-N,3-O-bis[(3R)-3-hydroxyacyl]-alpha-D-glucosamine + holo-[ACP] + H(+) [RHEA:53836]
  Function: Catalyzes the N-acylation of UDP-3-O-acylglucosamine using 3-hydroxyacyl-ACP as the acyl donor. Is involved in the biosynthesis of lipid A, a phosphorylated glycolipid that anchors the lipopolysaccharide to the outer membrane of the cell.
  Evidence for the pathway: by sequence model
